# Chloranocryl
KEGG compound C19046

[Properties]
* Formula: C10H9Cl2NO
* Exact mass: 229.0061
* Mol weight: 230.09

[Classification]
* Pesticides > Obsolete pesticides > Herbicides > Amide herbicides

[Cross-references]
* CAS: 2164-09-2
* PubChem: 124489718
* ChEBI: 82173
